Organism: Methanosarcina barkeri (strain Fusaro / DSM 804)

Member: Monomethylamine methyltransferase MtmB1, gene mtmB1 (Mbar_A0843), UniProt Q46E72, EC 2.1.1.248
  Co(I)-[methylamine-specific corrinoid protein] + methylamine + H(+) = methyl-Co(III)-[methylamine-specific corrinoid protein] + NH4(+) [RHEA:26059]
Member: Monomethylamine methyltransferase MtmB2, gene mtmB2 (Mbar_A0846), UniProt P0C0W3, EC 2.1.1.248
  Co(I)-[methylamine-specific corrinoid protein] + methylamine + H(+) = methyl-Co(III)-[methylamine-specific corrinoid protein] + NH4(+) [RHEA:26059]
Member: Monomethylamine methyltransferase MtmB3, gene mtmB3 (Mbar_A3633), UniProt P0C0W4, EC 2.1.1.248
  Co(I)-[methylamine-specific corrinoid protein] + methylamine + H(+) = methyl-Co(III)-[methylamine-specific corrinoid protein] + NH4(+) [RHEA:26059]
  Function: Catalyzes the transfer of the methyl group from monomethylamine to the corrinoid cofactor of MtmC.

Pathway: methanogenesis from methylamine (one-carbon metabolism) in Methanosarcina barkeri (strain Fusaro / DSM 804).
